Reaction: glutarate-semialdehyde:NADP+ oxidoreductase
KEGG reaction R10982

Equation:
5-Oxopentanoate + NADP+ + H2O <=> Glutarate + NADPH + H+

Compounds:
  H2O (C00001, H2O)
  NADPH (C00005, C21H30N7O17P3)
  NADP+ (C00006, C21H29N7O17P3)
  H+ (C00080, H)
  Glutarate (C00489, C5H8O4)
  5-Oxopentanoate (C03273, C5H8O3)

Substrate-product pairs:
  NADPH / NADP+ (RC00001)
  Glutarate / 5-Oxopentanoate (RC00080)

Enzymes:
  (EC 1.2.1.-)

Cross-references:
  RHEA: 57835
